Relations of Homo sapiens KPNB1 in Comparative Toxicogenomics Database, through Pathway Commons
Gene-to-gene relations here were derived automatically, often by joining two papers through a shared chemical. They need not mean that one gene acts on the other.

KPNB1 has its expression controlled by PPARA [PMID 19710929].
KPNB1 has its state changed by FLOT1 [PMID 22669515, 25895662]; FLOT2 [PMID 22669515, 25895662]; OGA.
KPNB1 is affected by (-)-epigallocatechin 3-gallate [PMID 31195006]; 17beta-estradiol [PMID 16514628]; Bisphenol B [PMID 34186270]; Resveratrol [PMID 23557933]; Selenium [PMID 19244175]; Vitamin E [PMID 19244175]; acrolein [PMID 32699268]; afimoxifene [PMID 16514628]; all-trans-retinoic acid [PMID 18614847]; alpha-pinene [PMID 32699268]; aristolochic acid A [PMID 33212167]; beauvericin [PMID 32407736]; belinostat [PMID 19606018]; benzo[a]pyrene [PMID 27901495]; benzo[a]pyrene diol epoxide I [PMID 19150397]; bisphenol A [PMID 21786754, 25181051, 29275510, 30903817, 34186270]; butanal [PMID 26079696]; caffeine [PMID 35688186]; calcitriol [PMID 16847355, 18614847]; cisplatin [PMID 21858171]; doxorubicin [PMID 29803840]; enniatin [PMID 32407736]; enzyme inhibitor [PMID 23301498]; folic acid [PMID 21867686]; formaldehyde [PMID 23649840].
KPNB1 is affected by fulvestrant [PMID 16514628]; gallic acid [PMID 34408198]; hydrogen peroxide [PMID 20044591]; ionomycin [PMID 17615583]; ivermectin [PMID 32959892]; lead(0) [PMID 28903495]; menadione [PMID 20044591]; methotrexate [PMID 24449571]; methyl methanesulfonate [PMID 23649840]; ozone [PMID 32699268]; paracetamol [PMID 21420995]; phorbol 13-acetate 12-myristate [PMID 17615583]; pirinixic acid [PMID 19710929]; piroxicam [PMID 21858171]; raloxifene hydrochloride [PMID 16514628]; ribonucleotide; silicon dioxide [PMID 25895662]; sodium acetate trihydrate [PMID 17615583]; tert-butyl hydroperoxide [PMID 15336504]; testosterone enanthate [PMID 17440010]; trichostatin A [PMID 19606018, 28542535]; valproic acid [PMID 19101580, 20546886, 23179753, 27188386, 28001369]; volatile organic compound [PMID 32699268].
KPNB1 is in a complex with NFATC2.